# Long-chain specific acyl-CoA dehydrogenase, mitochondrial (ACADL, UniProt P28330)

Organism: Homo sapiens
EC: 1.3.8.8
Copies in the complex: 4

## Reactions catalysed
Hexanoyl-CoA + electron-transfer flavoprotein => (2E)-Hexenoyl-CoA + Reduced electron-transfer flavoprotein
Butyryl-CoA + electron-transfer flavoprotein <=> Crotonoyl-CoA + Reduced electron-transfer flavoprotein
Palmityl-CoA + electron-transfer flavoprotein => (2E)-Hexadecenoyl-CoA + Reduced electron-transfer flavoprotein
Tetradecanoyl-CoA  + electron-transfer flavoprotein => (2E)-Tetradecenoyl-CoA + Reduced electron-transfer flavoprotein
Lauroyl-CoA + electron-transfer flavoprotein => (2E)-Tetradecenoyl-CoA + Reduced electron-transfer flavoprotein
Decanoyl-CoA + electron-transfer flavoprotein => (2E)-Decenoyl-CoA + Reduced electron-transfer flavoprotein
Octanoyl-CoA + electron-transfer flavoprotein => (2E)-Octenoyl-CoA + Reduced electron-transfer flavoprotein